Left side:
- 3-oxododecanedioyl-CoA [3-oxododecanedioyl-CoA(5−)]: CHEBI:76346; formula C33H49N7O20P3S, charge -5; SMILES CC(C)(COP(=O)([O-])OP(=O)([O-])OC[C@H]1O[C@@H](n2cnc3c(N)ncnc32)[C@H](O)[C@@H]1OP(=O)([O-])[O-])[C@@H](O)C(=O)NCCC(=O)NCCSC(=O)CC(=O)CCCCCCCCC(=O)[O-]
- CoA [coenzyme A(4−)]: CHEBI:57287; formula C21H32N7O16P3S, charge -4; SMILES CC(C)(COP(=O)([O-])OP(=O)([O-])OC[C@H]1O[C@@H](n2cnc3c(N)ncnc32)[C@H](O)[C@@H]1OP(=O)([O-])[O-])[C@@H](O)C(=O)NCCC(=O)NCCS
Right side:
- decanedioyl-CoA [decanedioyl-CoA(5−)]: CHEBI:76316; formula C31H47N7O19P3S, charge -5; SMILES CC(C)(COP(=O)([O-])OP(=O)([O-])OC[C@H]1O[C@@H](n2cnc3c(N)ncnc32)[C@H](O)[C@@H]1OP(=O)([O-])[O-])[C@@H](O)C(=O)NCCC(=O)NCCSC(=O)CCCCCCCCC(=O)[O-]
- acetyl-CoA [acetyl-CoA(4−)]: CHEBI:57288; formula C23H34N7O17P3S, charge -4; SMILES CC(=O)SCCNC(=O)CCNC(=O)[C@H](O)C(C)(C)COP(=O)([O-])OP(=O)([O-])OC[C@H]1O[C@@H](n2cnc3c(N)ncnc32)[C@H](O)[C@@H]1OP(=O)([O-])[O-]
Reaction SMILES (left to right): CC(C)(COP(=O)([O-])OP(=O)([O-])OC[C@H]1O[C@@H](N2C=NC3=C2N=CN=C3N)[C@H](O)[C@@H]1OP(=O)([O-])[O-])[C@@H](O)C(=O)NCCC(=O)NCCSC(=O)CC(=O)CCCCCCCCC(=O)[O-].CC(C)(COP(=O)([O-])OP(=O)([O-])OC[C@H]1O[C@@H](N2C=NC3=C2N=CN=C3N)[C@H](O)[C@@H]1OP(=O)([O-])[O-])[C@@H](O)C(=O)NCCC(=O)NCCS>>CC(C)(COP(=O)([O-])OP(=O)([O-])OC[C@H]1O[C@@H](N2C=NC3=C2N=CN=C3N)[C@H](O)[C@@H]1OP(=O)([O-])[O-])[C@@H](O)C(=O)NCCC(=O)NCCSC(=O)CCCCCCCCC(=O)[O-].CC(=O)SCCNC(=O)CCNC(=O)[C@H](O)C(C)(C)COP(=O)([O-])OP(=O)([O-])OC[C@H]1O[C@@H](N2C=NC3=C2N=CN=C3N)[C@H](O)[C@@H]1OP(=O)([O-])[O-]
Status: approved, chemically balanced.

Literature: PMID:24075987, PMID:3707982

These participants make up RHEA:39083: 3-oxododecanedioyl-CoA + CoA = decanedioyl-CoA + acetyl-CoA
